CHAF1A (Homo sapiens): relations recorded in Comparative Toxicogenomics Database
Pathway Commons computed the links between genes from records about chemicals. Many just mean that two genes share a chemical or a treatment in the cited papers.

CHAF1A has its expression controlled by NOG [PMID 27188386].
CHAF1A has its state changed by OGA.
CHAF1A is affected by (S)-colchicine [PMID 24211769]; Arsenic [PMID 25304211]; CGP 52608 [PMID 28238834]; Copper [PMID 20931265, 20971185]; Enterolactone [PMID 19167446]; FR900359 [PMID 37730182]; Lactic Acid [PMID 30851411]; N(alpha)-methyl-L-tryptophan [PMID 31054353]; N-methyl-4-phenylpyridinium [PMID 24810058]; Resveratrol [PMID 19167446]; adenine [PMID 24211769]; aflatoxin B1 [PMID 22100608]; all-trans-retinoic acid [PMID 21934132, 33167477]; arecoline [PMID 17682004]; benzo[a]pyrene [PMID 32234424]; benzo[a]pyrene diol epoxide I [PMID 19150397, 20382639]; bisphenol A [PMID 21786754, 25181051, 29275510, 30903817, 32145629, 37567409]; bortezomib [PMID 17659339]; cadmium atom [PMID 21120746]; caffeine [PMID 35688186]; calcitriol [PMID 21592394]; cisplatin [PMID 24211769, 27594783]; copper(II) sulfate [PMID 19549813]; coumarin [PMID 35688186]; coumestrol [PMID 19167446].
CHAF1A is affected by cyclosporin A [PMID 20106945, 25562108]; dioxygen [PMID 26516004]; dorsomorphin [PMID 27188386]; enzyme inhibitor [PMID 23301498]; ethyl methanesulfonate [PMID 24211769]; etoposide [PMID 24211769]; genistein [PMID 16705744]; hexadecanoic acid [PMID 28073184]; methyl methanesulfonate [PMID 24211769]; methylmercury chloride [PMID 26272509, 27188386]; mitomycin C [PMID 24211769]; niclosamide [PMID 36318118]; paracetamol [PMID 22230336, 33387578]; phenobarbital [PMID 19159669]; quercetin [PMID 35688186]; sodium arsenite [PMID 28595984, 29361514, 34032870]; sunitinib [PMID 31533062]; temozolomide [PMID 31758290]; tert-butyl hydroperoxide [PMID 15336504]; testosterone [PMID 21592394]; thapsigargin [PMID 19442820, 22378314]; thiosemicarbazone [PMID 20931265]; troglitazone [PMID 19140230].
CHAF1A is in a complex with RORA.